MNXR110189: carvone reductase

Reaction: Reduced acceptor + (S)-carvone = (1R,4S)-isodihydrocarvone + Acceptor
Not balanced or not checked.
Compounds:
- Reduced acceptor (MNXM1102419; keggC:C00030)
- (S)-carvone (MNXM1370993; chebi:15399), C10H14O, charge 0, SMILES C=C(C)[C@H]1CC=C(C)C(=O)C1
- (1R,4S)-isodihydrocarvone (MNXM1159; chebi:155), C10H16O, charge 0, SMILES C=C(C)[C@H]1CC[C@@H](C)C(=O)C1
- Acceptor (MNXM8975; keggC:C00028)
EC numbers: 1.3.99.25 (carvone reductase)

The same reaction in each source database:
- KEGG R06372 (carvone reductase): (+)-(S)-Carvone + Reduced acceptor <=> (1R,4S)-Iso-dihydrocarvone + Acceptor
